Acetyl-CoA biosynthesis in Streptococcus pneumoniae (strain Taiwan19F-14)

Class: Metabolic intermediate biosynthesis

Sub-pathway: acetyl-CoA from acetate
Step 1 of 2: Acetate kinase, gene ackA (SPT_2039), UniProt C1CTV0, EC 2.7.2.1
  acetate + ATP = acetyl phosphate + ADP [RHEA:11352]
  Cofactors: Mg(2+), Mn(2+)
  Location: Cytoplasm
  Evidence for the pathway: by sequence model
